Inhba (MGI:MGI:96570)
GO-CAM causal activity model. Organism: Mus musculus.

Annotated activities:
- Inhba acts causally upstream of or within negative regulation of hair follicle development [sequence orthology: PMID 12514121]
- Inhba acts causally upstream of or within positive regulation of transcription by RNA polymerase II [direct assay: PMID 10391928]
- Inhba acts causally upstream of or within mesodermal cell differentiation [direct assay: PMID 7799920]
- Inhba acts causally upstream of or within mesoderm formation [direct assay: PMID 7799920]
- Inhba acts causally upstream of or within hematopoietic progenitor cell differentiation [direct assay: PMID 7799920]
- Inhba has signaling receptor binding; input Acvr1b [physical interaction: PMID 1646080]
- Inhba has signaling receptor binding; input Acvr1 [physical interaction: PMID 7577669]
Other statements:
- Inhba (located in perinuclear region of cytoplasm) [direct assay: PMID 8133077]